hsa-miR-523-3p
Homo sapiens, miRTarBase

Content: experimentally tested microRNA to target interactions; genes are those of the organism named

Weak evidence from HITS-CLIP, PMID 23313552 (1):
CTPS1

Weak evidence from PAR-CLIP, PMID 23592263 (2):
- HSDL1 (hydroxysteroid dehydrogenase like 1)
- STC2 (stanniocalcin 2)

Weak evidence from PAR-CLIP, PMID 26701625 (2):
- KIAA0930 (KIAA0930)
- LTBP4 (latent transforming growth factor beta binding protein 4)
